Drug: Favezelimab (USAN/INN)
KEGG drug D12469
Also called: Favezelimab (genetical recombination) (JAN); Mavezelimab

Properties
  Formula: C6446H9964N1720O2056S48
  Exact mass: 145899.4598
  Mol weight: 145989.59
  Type: Peptide Monoclonal antibody
  Sequence: (Heavy chain) QMQLVQSGPE VKKPGTSVKV SCKASGYTFT DYNVDWVRQA RGQRLEWIGD INPNDGGTIY AQKFQERVTI TVDKSTSTAY MELSSLRSED TAVYYCARNY RWFGAMDHWG QGTTVTVSSA STKGPSVFPL APCSRSTSES TAALGCLVKD YFPEPVTVSW NSGALTSGVH TFPAVLQSSG LYSLSSVVTV PSSSLGTKTY TCNVDHKPSN TKVDKRVESK YGPPCPPCPA PEFLGGPSVF LFPPKPKDTL MISRTPEVTC VVVDVSQEDP EVQFNWYVDG VEVHNAKTKP REEQFNSTYR VVSVLTVLHQ DWLNGKEYKC KVSNKGLPSS IEKTISKAKG QPREPQVYTL PPSQEEMTKN QVSLTCLVKG FYPSDIAVEW ESNGQPENNY KTTPPVLDSD GSFFLYSRLT VDKSRWQEGN VFSCSVMHEA LHNHYTQKSL SLSLGK (Light chain) DIVMTQTPLS LSVTPGQPAS ISCKASQSLD YEGDSDMNWY LQKPGQPPQL LIYGASNLES GVPDRFSGSG SGTDFTLKIS RVEAEDVGVY YCQQSTEDPR TFGGGTKVEI KRTVAAPSVF IFPPSDEQLK SGTASVVCLL NNFYPREAKV QWKVDNALQS GNSQESVTEQ DSKDSTYSLS STLTLSKADY EKHKVYACEV THQGLSSPVT KSFNRGEC (Disulfide bridge: H22-H96, H133-L218, H146-H202, H225-H'225, H228-H'228, H260-H320, H366-H424, H'22-H'96, H'133-L'218, H'146-H'202, H'260-H'320, H'366-H'424, L23-L92, L138-L198, L'23-L'92, L'138-L'198)

Efficacy
  Antineoplastic, Immune checkpoint inhibitor

Targets
  LAG3 (CD223)

Class
  Antineoplastic
  DG02938  Immune checkpoint inhibitor

Classification
  Drug groups > Antineoplastic > DG02938  Immune checkpoint inhibitor
  Target-based classification of drugs > Cell surface molecules and ligands > Other cell surface molecules > Immune checkpoints > LAG3 (CD223)

Cross-references
  CAS: 2231068-83-8
  PubChem: 497620882
